Curated chemical-gene interactions, Comparative Toxicogenomics Database
Organism: organism not stated

The compound binds to protein:
- HTR2A, SLC6A4 (PMID 21823597)

Compound: LY 367265 (MeSH C417213)
